Pathway figure: Networks most highly represented by transcripts differentially associated with HuR after IR treatment
Paper: ATM regulates a DNA damage response posttranscriptional RNA operon in lymphocytes. Krystyna Mazan-Mamczarz, et al. Blood. 2011 Feb 24;117(8):2441-2450. PMC3062410, F2
Automatic matches of the figure's words to Homo sapiens gene names (unchecked): EGFR, RALB, EGF, NF1, FLNA, JUN, ELK1, TNF, TRAF2, MKKS, FAS, MAX, CD4, CAT, ECSIT, FCER2, ADA, ACTB, UBB, ITPKA

Caption: Networks most highly represented by transcripts differentially associated with HuR after IR treatment. (A) Genes related to the mitogen-activated protein kinase signaling pathway, showing altered association with HuR after IR were visualized on KEGG pathway maps. (B) The top ranked network of genes differentially associated with HuR after IR in ATM wild-type but not in ATM null lymphocytes as defined by IPA “DNA Replication, Recombination, and Repair, Nucleic Acid Metabolism, Small Molecule Biochemistry.” Red represents up-regulated genes; and green, down-regulated genes. Solid lines indicate direct interaction between genes; and dashed lines, indirect interaction between genes.
